Pathway figure: Transcriptomic Analysis Suggests Auxin Regulation in Dorsal-Ventral Petal Asymmetry of Wild Progenitor Sinningia speciosa
Paper: Transcriptomic Analysis Suggests Auxin Regulation in Dorsal-Ventral Petal Asymmetry of Wild Progenitor Sinningia speciosa. Zhao-Jun Pan, et al. Int J Mol Sci. 2022 Feb;23(4):2073. PMC8876764, F4

Caption: The simplified auxin signaling transduction pathway for the DV–DEGs involved in asymmetric dorsal–ventral petal growth of S. speciosa ‘ES’. Heatmaps represent the degree of dorsal–ventral expression differences. Colors from red to blue represent high to low expression levels.
